HMG20A: innate immunity interactions
Curated in InnateDB. Organism: Homo sapiens.

- ADD1 interacts with HMG20A (physical association). two hybrid, PMID 25416956
- HMG20A interacts with ELAVL1 (physical association; HMG20A rna). anti bait coimmunoprecipitation, epithelial cell, cervical cancer cell line, PMID 19322201
- HMG20A interacts with TESC (physical association). pull down, epithelial cell, embryonic kidney cell line, PMID 16189514; affinity chromatography technology, PMID 16189514
- Ipo13 interacts with HMG20A (physical association). two hybrid, PMID 27993670